Melanoma (SBML model, repository biomodels-net/path2models)

Organism: Homo sapiens
Annotated as: KEGG hsa05218

Model of “Melanoma” in “Homo sapiens (human)”
Melanoma is a form of skin cancer that has a poor prognosis and which is on the rise in Western populations. Melanoma arises from the malignant transformation of pigment-producing cells, melanocytes. The only known environmental risk factor is exposure to ultraviolet (UV) light and in people with fair skin the risk is greatly increased. Melanoma pathogenesis is also driven by genetic factors. Oncogenic NRAS mutations activate both effector pathways Raf-MEK-ERK and PI3K-Akt. The Raf-MEK-ERK pathway may also be activated via mutations in the BRAF gene. The PI3K-Akt pathway may be activated through loss or mutation of the inhibitory tumor suppressor gene PTEN. These mutations arise early during melanoma pathogenesis and are preserved throughout tumor progression. Melanoma development has been shown to be strongly associated with inactivation of the p16INK4a/cyclin dependent kinases 4 and 6/retinoblastoma protein (p16INK4a/CDK4,6/pRb) and p14ARF/human double minute 2/p53 (p14ARF/HMD2/p53) tumor suppressor pathways. MITF and TP53 are implicated in further melanoma progression.
Original Entry
KGML comment: “Creation date: Mar 31, 2009 09:49:22 +0900 (JST)”
KGML version was: 0.71

Compartments: Melanoma (size 1)

Species
- p53 signaling pathway: symbol qual_p53_signaling_pathway; KEGG hsa04115. Original Kegg Entry p53 signaling pathway - Homo sapiens (human)
- Melanogenesis: symbol qual_Melanogenesis; KEGG hsa04916. Original Kegg Entry Melanogenesis - Homo sapiens (human)
- BRAF: symbol qual_BRAF; KEGG hsa:673; GeneID 673; OMIM:164757; Ensembl ENSG00000157764; UniProt P15056 BRAF; hgnc HGNC:1097; EC 2.7.11.1. Original Kegg Entry Description for “BRAF, B-RAF1, BRAF1, FLJ95109, MGC126806, MGC138284, NS7, RAFB1”: v-raf murine sarcoma viral oncogene homolog B1 (EC:2.7.11.1)
- CDH1: symbol qual_CDH1; KEGG hsa:999; GeneID 999; OMIM:192090; Ensembl ENSG00000039068; UniProt P12830 CDH1; UniProt A8K1U7 CDH1; hgnc HGNC:1748. Original Kegg Entry Description for “CDH1, Arc-1, CD324, CDHE, ECAD, LCAM, UVO”: cadherin 1, type 1, E-cadherin (epithelial)
- TP53: symbol qual_TP53; KEGG hsa:7157; GeneID 7157; OMIM:191170; Ensembl ENSG00000141510; UniProt P04637 TP53; UniProt Q53GA5; hgnc HGNC:11998. Original Kegg Entry Description for “TP53, FLJ92943, LFS1, P53, TRP53”: tumor protein p53
- Adherens junction: symbol qual_Adherens_junction; KEGG hsa04520; GO:0005912. Original Kegg Entry Adherens junction - Homo sapiens (human)
- Apoptosis: symbol qual_Apoptosis; KEGG hsa04210; GO:0006915. Original Kegg Entry Apoptosis - Homo sapiens (human)
- NRAS: symbol qual_NRAS; KEGG hsa:4893; GeneID 4893; OMIM:164790; Ensembl ENSG00000213281; UniProt P01111 NRAS; UniProt Q5U091; hgnc HGNC:7989. Original Kegg Entry Description for “NRAS, ALPS4, N-ras, NRAS1, NS6”: neuroblastoma RAS viral (v-ras) oncogene homolog
- CDK4: symbol qual_CDK4; KEGG hsa:1019; GeneID 1019; OMIM:123829; Ensembl ENSG00000135446; UniProt P11802 CDK4; hgnc HGNC:1773; EC 2.7.11.22. Original Kegg Entry Description for “CDK4, CMM3, MGC14458, PSK-J3”: cyclin-dependent kinase 4
- CCND1: symbol qual_CCND1; KEGG hsa:595; GeneID 595; OMIM:168461; Ensembl ENSG00000110092; UniProt P24385 CCND1; UniProt Q6FI00; hgnc HGNC:1582. Original Kegg Entry Description for “CCND1, BCL1, D11S287E, PRAD1, U21B31”: cyclin D1
- MITF: symbol qual_MITF; KEGG hsa:4286; GeneID 4286; OMIM:156845; Ensembl ENSG00000187098; UniProt O75030 MITF; UniProt B4DJL2 MITF; UniProt E9PFN0 MITF; UniProt Q8WYR3. Original Kegg Entry Description for “MITF, MI, WS2, WS2A, bHLHe32”: microphthalmia-associated transcription factor
- PTEN: symbol qual_PTEN; KEGG hsa:5728; GeneID 5728; OMIM:601728; Ensembl ENSG00000171862; UniProt P60484 PTEN; UniProt F6KD01; hgnc HGNC:9588; EC 3.1.3.67. Original Kegg Entry Description for “PTEN, 10q23del, BZS, DEC, GLM2, MGC11227, MHAM, MMAC1, PTEN1, TEP1”: phosphatase and tensin homolog
- EGFR: symbol qual_EGFR; KEGG hsa:1956; KEGG hsa:2260; KEGG hsa:3480; KEGG hsa:4233; KEGG hsa:5156; KEGG hsa:5159; GeneID 1956; GeneID 2260. Original Kegg Entry Description for “EGFR, ERBB, ERBB1, HER1, PIG61, mENA”: epidermal growth factor receptor Description for “FGFR1, BFGFR, CD331, CEK, FGFBR, FGFR-1, FLG, FLJ99988, FLT-2, FLT2, HBGFR, KAL2, N-SAM, OGD, bFGF-R-1”: fibroblast growth factor receptor 1 Description for “IGF1R, CD221, IGFIR, IGFR, JTK13, MGC142170, MGC142172, MGC18216”: insulin-like growth factor 1 receptor Description for “MET, AUTS9, HGFR, RCCP2, c-Met”: met proto-oncogene (hepatocyte growth factor receptor) (EC:2.7.10.1) Description for “PDGFRA, CD140A, MGC74795, PDGFR2, RHEPDGFRA”: platelet-derived growth facto
- FGF19: symbol qual_FGF19; KEGG hsa:1950; KEGG hsa:2246; KEGG hsa:2247; KEGG hsa:2248; KEGG hsa:2249; KEGG hsa:2250; KEGG hsa:2251; KEGG hsa:2252. Original Kegg Entry Description for “EGF, HOMG4, URG”: epidermal growth factor Description for “FGF1, AFGF, ECGF, ECGF-beta, ECGFA, ECGFB, FGF-alpha, FGFA, GLIO703, HBGF1”: fibroblast growth factor 1 (acidic) Description for “FGF2, BFGF, FGFB, HBGF-2”: fibroblast growth factor 2 (basic) Description for “FGF3, HBGF-3, INT2”: fibroblast growth factor 3 Description for “FGF4, HBGF-4, HST, HST-1, HSTF1, K-FGF, KFGF”: fibroblast growth factor 4 Description for “FGF5, HBGF-5, Smag-82”: fibroblast growth factor 5 Description for “FGF6, HBGF-6, HST2”: fibroblast growth factor 6 Description for “FGF7,
- BAD: symbol qual_BAD; KEGG hsa:572; GeneID 572; OMIM:603167; Ensembl ENSG00000002330; UniProt Q92934 BAD; UniProt Q6FH21 BAD; hgnc HGNC:936. Original Kegg Entry Description for “BAD, BBC2, BCL2L8”: BCL2-associated agonist of cell death
- CDKN2A: symbol qual_CDKN2A; KEGG hsa:1029; GeneID 1029; OMIM:600160; Ensembl ENSG00000147889; UniProt P42771 CDKN2A; UniProt Q8N726 CDKN2A; UniProt A5X2G7 CDKN2A; UniProt G3XAG3 CDKN2A. Original Kegg Entry Description for “CDKN2A, ARF, CDK4I, CDKN2, CMM2, INK4, INK4A, MLM, MTS-1, MTS1, P14, P14ARF, P16, P16-INK4A, P16INK4, P16INK4A, P19, P19ARF, TP16”: cyclin-dependent kinase inhibitor 2A (melanoma, p16, inhibits CDK4)
- CDKN1A: symbol qual_CDKN1A; KEGG hsa:1026; GeneID 1026; OMIM:116899; Ensembl ENSG00000124762; UniProt P38936 CDKN1A; UniProt Q6FI05 CDKN1A; hgnc HGNC:1784. Original Kegg Entry Description for “CDKN1A, CAP20, CDKN1, CIP1, MDA-6, P21, SDI1, WAF1, p21CIP1”: cyclin-dependent kinase inhibitor 1A (p21, Cip1)
- Phosphatidylinositol-3,4,5-trisphosphate: symbol qual_Phosphatidylinositol345trisphosphate; KEGG C05981; CHEBI:16618. Original Kegg Entry 1,2-Diacyl-sn-glycero-3-phospho-(1'-myo-inositol-3',4',5'-bisphosphate) All given names: Phosphatidylinositol-3,4,5-trisphosphate 1-Phosphatidyl-1D-myo-inositol 3,4,5-trisphosphate 1,2-Diacyl-sn-glycero-3-phospho-(1'-myo-inositol-3',4',5'-bisphosphate) Formula: C11H20O22P4R2
- MDM2: symbol qual_MDM2; KEGG hsa:4193; GeneID 4193; OMIM:164785; Ensembl ENSG00000135679; UniProt Q00987 MDM2; hgnc HGNC:6973; EC 6.3.2.19. Original Kegg Entry Description for “MDM2, HDMX, MGC5370, MGC71221, hdm2”: Mdm2 p53 binding protein homolog (mouse)
- E2F: symbol qual_E2F; KEGG hsa:1869; KEGG hsa:1870; KEGG hsa:1871; GeneID 1869; GeneID 1870; GeneID 1871; OMIM:189971; OMIM:600426. Original Kegg Entry Description for “E2F1, E2F-1, RBAP1, RBBP3, RBP3”: E2F transcription factor 1 Description for “E2F2, E2F-2”: E2F transcription factor 2 Description for “E2F3, DKFZp686C18211, E2F-3, KIAA0075, MGC104598”: E2F transcription factor 3
- RB1: symbol qual_RB1; KEGG hsa:5925; GeneID 5925; OMIM:614041; Ensembl ENSG00000139687; UniProt P06400 RB1; hgnc HGNC:9884. Original Kegg Entry Description for “RB1, OSRC, RB, p105-Rb, pRb, pp110”: retinoblastoma 1
- CDK: symbol qual_CDK; KEGG hsa:1019; KEGG hsa:1021; GeneID 1019; GeneID 1021; OMIM:123829; OMIM:603368; Ensembl ENSG00000135446; Ensembl ENSG00000105810. Original Kegg Entry Description for “CDK4, CMM3, MGC14458, PSK-J3”: cyclin-dependent kinase 4 Description for “CDK6, MGC59692, PLSTIRE”: cyclin-dependent kinase 6 (EC:2.7.11.22)
- MAPK signaling pathway: symbol qual_MAPK_signaling_pathway; KEGG hsa04010. Original Kegg Entry MAPK signaling pathway - Homo sapiens (human)
- AKT: symbol qual_AKT; KEGG hsa:10000; KEGG hsa:207; KEGG hsa:208; GeneID 10000; GeneID 207; GeneID 208; OMIM:611223; OMIM:164730. Original Kegg Entry Description for “AKT3, DKFZp434N0250, PKB-GAMMA, PKBG, PRKBG, RAC-PK-gamma, RAC-gamma, STK-2”: v-akt murine thymoma viral oncogene homolog 3 (protein kinase B, gamma) (EC:2.7.11.1) Description for “AKT1, AKT, MGC99656, PKB, PKB-ALPHA, PRKBA, RAC, RAC-ALPHA”: v-akt murine thymoma viral oncogene homolog 1 Description for “AKT2, PKBB, PKBBETA, PRKBB, RAC-BETA”: v-akt murine thymoma viral oncogene homolog 2
- PIK3: symbol qual_PIK3; KEGG hsa:23533; KEGG hsa:5290; KEGG hsa:5291; KEGG hsa:5293; KEGG hsa:5294; KEGG hsa:5295; KEGG hsa:5296; KEGG hsa:8503. Original Kegg Entry Description for “PIK3R5, F730038I15Rik, FLJ26116, FOAP-2, P101-PI3K, p101”: phosphoinositide-3-kinase, regulatory subunit 5 Description for “PIK3CA, MGC142161, MGC142163, PI3K, p110-alpha”: phosphoinositide-3-kinase, catalytic, alpha polypeptide Description for “PIK3CB, DKFZp779K1237, MGC133043, P110BETA, PI3K, PI3KBETA, PIK3C1”: phosphoinositide-3-kinase, catalytic, beta polypeptide (EC:2.7.1.153) Description for “PIK3CD, P110DELTA, PI3K, p110D”: phosphoinositide-3-kinase, catalytic, delta polypeptide (EC:2.7.1.153) Description for “PIK3CG, PI3CG, PI3K, PI3Kgamma, PIK3”: p
- Cell cycle: symbol qual_Cell_cycle; KEGG hsa04110; GO:0000278. Original Kegg Entry Cell cycle - Homo sapiens (human)
- MAPK: symbol qual_MAPK; KEGG hsa:5594; KEGG hsa:5595; GeneID 5594; GeneID 5595; OMIM:176948; OMIM:601795; Ensembl ENSG00000100030; Ensembl ENSG00000102882. Original Kegg Entry Description for “MAPK1, ERK, ERK2, ERT1, MAPK2, P42MAPK, PRKM1, PRKM2, p38, p40, p41, p41mapk”: mitogen-activated protein kinase 1 Description for “MAPK3, ERK-1, ERK1, ERT2, HS44KDAP, HUMKER1A, MGC20180, P44ERK1, P44MAPK, PRKM3, p44-ERK1, p44-MAPK”: mitogen-activated protein kinase 3
- MAP2K: symbol qual_MAP2K; KEGG hsa:5604; KEGG hsa:5605; GeneID 5604; GeneID 5605; OMIM:176872; OMIM:601263; Ensembl ENSG00000169032; Ensembl ENSG00000126934. Original Kegg Entry Description for “MAP2K1, MAPKK1, MEK1, MKK1, PRKMK1”: mitogen-activated protein kinase kinase 1 (EC:2.7.12.2) Description for “MAP2K2, FLJ26075, MAPKK2, MEK2, MKK2, PRKMK2”: mitogen-activated protein kinase kinase 2 (EC:2.7.12.2)
- BRAF: symbol qual_BRAF_1; KEGG hsa:369; KEGG hsa:5894; KEGG hsa:673; GeneID 369; GeneID 5894; GeneID 673; OMIM:311010; OMIM:164760. Original Kegg Entry Description for “ARAF, A-RAF, ARAF1, PKS2, RAFA1”: v-raf murine sarcoma 3611 viral oncogene homolog (EC:2.7.11.1) Description for “RAF1, CRAF, NS5, Raf-1, c-Raf”: v-raf-1 murine leukemia viral oncogene homolog 1 Description for “BRAF, B-RAF1, BRAF1, FLJ95109, MGC126806, MGC138284, NS7, RAFB1”: v-raf murine sarcoma viral oncogene homolog B1 (EC:2.7.11.1)
- NRAS: symbol qual_NRAS_1; KEGG hsa:3265; KEGG hsa:3845; KEGG hsa:4893; GeneID 3265; GeneID 3845; GeneID 4893; OMIM:190020; OMIM:190070. Original Kegg Entry Description for “HRAS, C-BAS/HAS, C-H-RAS, C-HA-RAS1, CTLO, H-RASIDX, HAMSV, HRAS1, K-RAS, N-RAS, RASH1”: v-Ha-ras Harvey rat sarcoma viral oncogene homolog Description for “KRAS, C-K-RAS, K-RAS2A, K-RAS2B, K-RAS4A, K-RAS4B, KI-RAS, KRAS1, KRAS2, NS, NS3, RASK2”: v-Ki-ras2 Kirsten rat sarcoma viral oncogene homolog Description for “NRAS, ALPS4, N-ras, NRAS1, NS6”: neuroblastoma RAS viral (v-ras) oncogene homolog
- undefined: symbol qual_undefined; KEGG hsa:1019; KEGG hsa:1021; KEGG hsa:595. Original Kegg Entry This species is a group, consisting of 2 components: CDK CCND1

Logical rules
- AKT: 
   inputs: PIK3 (activates)
- EGFR: 
   inputs: FGF19 (activates)
- BRAF (qual_BRAF_1): 
   inputs: NRAS (qual_NRAS_1) (activates)
- BRAF (qual_BRAF_1): 
   inputs: NRAS (qual_NRAS) (activates)
- PIK3: 
   inputs: NRAS (qual_NRAS) (activates)
- MAP2K: 
   inputs: BRAF (qual_BRAF) (activates)
- MAP2K: 
   inputs: BRAF (qual_BRAF_1) (activates)
- MAPK: 
   inputs: MAP2K (activates)
- PIK3: 
   inputs: NRAS (qual_NRAS_1) (activates)
- RB1: 
   inputs: undefined (activates)
- BAD: 
   inputs: AKT (inhibits)
- TP53: 
   inputs: MDM2 (inhibits)
- undefined: 
   inputs: CDKN1A (inhibits)
- RB1: 
   inputs: E2F (regulates)
- CCND1: 
   inputs: MAPK (activates)
- CDK4: 
   inputs: MAPK (activates)
- NRAS (qual_NRAS_1): 
   inputs: EGFR (activates)
- CDKN1A: 
   inputs: TP53 (activates)
- Phosphatidylinositol-3,4,5-trisphosphate: 
   inputs: PTEN (regulates)
- MDM2: 
   inputs: CDKN2A (regulates)
- undefined: 
   inputs: CDKN2A (regulates)